Automatic matches of the figure's words to Homo sapiens gene names (unchecked): TGFBR1, CXCR4, SAMD3

Caption: Schematic depicting the mechanism underlying CXCR4/ALK5/Smad3 signaling in rats with CIBP. In the lumbar spinal cord, CXCR4-mediated transactivation results in increased activity of the ALK5/Smad3 signaling pathway which contributes to development of CIBP in rats.
Paper: Role of the CXCR4/ALK5/Smad3 Signaling Pathway in Cancer-Induced Bone Pain. Chong Peng, et al. J Pain Res. 2020;13:2567-2576. PMC7569080, F5
Pathway figure: Schematic depicting the mechanism underlying CXCR4/ALK5/Smad3 signaling in rats with CIBP
